Organism: Homo sapiens

Regulation collected from pathway and interaction resources:
AR (Androgen receptor) regulates transcription of [this gene product] [HTRIdb; PMID 20610535]
E2F4 (Transcription factor E2F4) regulates transcription of [this gene product] [HTRIdb; PMID 17531812]
FOXP3 (Forkhead box protein P3) regulates transcription of [this gene product] [HTRIdb; PMID 20554955]

Intercellular roles and location: ecm, extracellular, intracellular, receptor, secreted, secreted enzyme, secreted peptidase

Target: CPA6
Identifier: Q8N4T0
Protein name: Carboxypeptidase A6